# Mitochondrial proton-transporting ATP synthase complex, testis-specific variant
Organism: Drosophila melanogaster
Complex Portal accession: CPX-8619
Also called: Mitochondrial respiratory chain complex V; F1-F0 ATP synthase complex

Acts to convert the energy of oxidation-reduction reactions of the electron transport chain (respiration) to the phosphorylation of ADP. The synthesis of ATP is coupled to the respiratory chain via the proton potential. The ATP synthase is a molecular motor composed of two separable parts: F1 and Fo. The F1 portion contains the catalytic sites for ATP synthesis and protrudes into the mitochondrial matrix. Fo forms a proton turbine that is embedded in the inner membrane and connected to the rotor of F1. The flux of protons flowing down a potential gradient powers the rotation of the rotor driving the synthesis of ATP. Thus, the flow of protons though Fo is coupled to the synthesis of ATP. May also play a role in Ca(2+)-induced Ca(2+) release from the mitochondria.

Properties: Multimeric enzyme complex with an overall molecular weight of about 600,000 Da, consisting of an extra-membranous F1 catalytic domain linked by a central stalk to an intrinsic Fo membrane domain.

Gene Ontology: mitochondrial inner membrane (GO:0005743); proton motive force-driven ATP synthesis (GO:0015986); proton-transporting ATP synthase activity, rotational mechanism (GO:0046933); proton-transporting ATP synthase complex (GO:0045259)

Components:
1. knon (UniProt A1ZAH1)
2. ATPsyngamma (ATP synthase subunit gamma, mitochondrial, UniProt O01666)
3. ATPsynE (UniProt O77134)
4. ATP6 (ATP synthase subunit a, UniProt P00850)
5. blw (ATP synthase subunit alpha, mitochondrial, UniProt P35381)
6. ATP8 (ATP synthase protein 8, UniProt P84345)
7. ATPsynO (ATP synthase subunit O, mitochondrial, UniProt Q24439)
8. ATPsynC (UniProt Q6NN09)
9. ATPsynbetaL (UniProt Q8T4C4)
10. ATPsynepsilonL (UniProt Q9VH24)
11. ATPsynGL (UniProt Q9VLY0)
12. CG15459 (UniProt Q9VR92)
13. CG15458 (ATP synthase membrane subunit K, mitochondrial, UniProt Q9VR93)
14. CG17300 (UniProt Q9VU49)
15. ATPsynCF6L (UniProt Q9VZ72)
16. ATPsynF (Putative ATP synthase subunit f, mitochondrial, UniProt Q9W141)
17. ATPsyndelta (UniProt Q9W2X6)

EC: 7.1.2.2
Rhea reactions: RHEA:57720
Evidence: biological system reconstruction evidence based on inference from background scientific knowledge used in manual assertion (ECO:0005547)
References: PMID 28335714, PMID 30628672, PMID 15693940, PMID 25550160